Multidrug resistance-associated protein 1 (gene ABCC1, UniProt Q8HXQ5, BMDBP02087)

Organism: Bos taurus
Type: enzyme
EC: 7.6.2.-, 7.6.2.3, 7.6.2.2
General function: Defense mechanisms
Specific function: Mediates export of organic anions and drugs from the cytoplasm. Mediates ATP-dependent transport of glutathione and glutathione conjugates, leukotriene C4, estradiol-17-beta-o-glucuronide, methotrexate, antiviral drugs and other xenobiotics. Confers resistance to anticancer drugs. May protect milk against xenobiotics. Hydrolyzes ATP with low efficiency (By similarity).

Pathways:
Muscle/Heart Contraction (SMP0119378); Pancreas Function (SMP0119380)

Associated metabolites:
Glutathione; Leukotriene C4; Retinoyl b-glucuronide